Organism: Homo sapiens

Regulation collected from pathway and interaction resources:
Transcription factors without a cited paper, each regulates transcription of [this gene product]: E2F1 [PAZAR, RegNetwork, TRED, DoRothEA confidence A]
hsa-miR-448 targets the mRNA of [this gene product] [miRTarBase; PMID 27698780]
Binding partners, no direction known: RXRG [HuRI, IntAct; PMID 25416956, 32296183]; TRIP13 [HuRI, IntAct; PMID 19060904, 25416956, 32296183]; VAC14 [HuRI, IntAct; PMID 25416956, 32296183]

Intercellular roles and location: intracellular

Target: MPPED2
Identifier: Q15777
Protein name: Metallophosphoesterase MPPED2